Starch and sucrose metabolism in an unnamed organism
Subsystem of iKS1317 (BioModels BIOMD0000001087), a genome-scale metabolic model of an unnamed organism. It holds 9 reactions and 22 genes.
The model assigns no subsystems; reactions are grouped by the KEGG pathway of their KEGG reaction, so a group may be only a fragment of its pathway.

1. b-glucosidase (cellobiose), EC 3.2.1.21
   Cellobiose + H2O -> 2 D-Glucose  (cytoplasm)
   Genes: SC5G9.02 [SCO0293] or SCF51A.36 [SCO0458] or SCG22.05 [SCO1059] or SCC117.04 [SCO2531] or 2SCC13.06 [SCO2798] or SC5H4.09c [SCO5685] or SCO6597 or SC1F2.01 [SCO6604] or SC1H10.20 [SCO7031] or SC5F1.12 [SCO7558]

2. trehalose-phosphatase, EC 3.1.3.12
   H2O + alpha,alpha'-Trehalose 6-phosphate -> Phosphate + Trehalose  (cytoplasm)
   Genes: SCD95A.21 [SCO4288]

3. maltose trehalose isomerase, EC 5.4.99.16
   Trehalose <-> Maltose  (cytoplasm)
   Genes: SC6A11.18c [SCO5442] or SC4G10.13c [SCO7334]

4. alpha-glucosidase, EC 3.2.1.20
   H2O + Maltose -> 2 D-Glucose  (cytoplasm)
   Genes: SC1A8A.14 [SCO1394] or SCO2228 or SCH63.27 [SCO3780] or aglA [SCO7010]

5. UTP-glucose-1-phosphate uridylyltransferase (irreversible), EC 2.7.7.9
   D-Glucose 1-phosphate + H+ + UTP -> Diphosphate + UDPglucose  (cytoplasm)
   Genes: gtaB [SCO3182]

6. UDPglucose 6-dehydrogenase, EC 1.1.1.22
   H2O + 2 NAD+ + UDPglucose -> 3 H+ + 2 NADH + UDP-D-glucuronate  (cytoplasm)
   Genes: SCBAC19G2.07 [SCO3052]

7. glucose-1-phosphate adenylyltransferase, EC 2.7.7.27
   ATP + D-Glucose 1-phosphate + H+ -> ADPglucose + Diphosphate  (cytoplasm)
   Genes: glgC [SCO0961]

8. glucose-1-phosphate cytidylyltransferase, EC 2.7.7.33
   CTP + D-Glucose 1-phosphate + H+ -> CDP-glucose + Diphosphate  (cytoplasm)
   Genes: SCF62.19 [SCO0393]

9. alpha-D-Glucose 6-phosphate ketol-isomerase, EC 5.3.1.9
   alpha-D-Glucose 6-phosphate <-> beta-D-Fructose 6-phosphate  (cytoplasm)
   Genes: pgi [SCO1942] or pgi [SCO6659]